# NUDT1
Organism: Homo sapiens

Complexes listed under this subunit:
- NUDT1 x2 [PDB; PDB:9mbg, PDB:5ghm, PDB:8i8t, PDB:6jvt, PDB:6jvq, PDB:6jvp, PDB:6jvn, PDB:6jvf]